Processive diacylglycerol beta-glucosyltransferase (gene UGTP, UniProt Q4L524, HMDBP12142); also called Beta-diglucosyldiacylglycerol synthase, Beta-gentiobiosyldiacylglycerol synthase, Beta-monoglucosyldiacylglycerol synthase, Diglucosyl diacylglycerol synthase (1,6-linking), Glucosyl-beta-1,6-glucosyldiacylglycerol synthase, UDP glucosyltransferase, UDP-glucose:1,2-diacylglycerol-3-beta-D-glucosyltransferase, Beta-DGS, DGlcDAG synthase, Glc2-DAG synthase, Beta-MGS, MGlcDAG synthase

Organism: Staphylococcus haemolyticus JCSC1435
EC: 2.4.1.315
Specific function: Processive glucosyltransferase involved in the biosynthesis of both the bilayer- and non-bilayer-forming membrane glucolipids. Is able to successively transfer two glucosyl residues to diacylglycerol (DAG), thereby catalyzing the formation of beta-monoglucosyl-DAG (3-O-(beta-D-glucopyranosyl)-1,2-diacyl-sn-glycerol) and beta-diglucosyl-DAG (3-O-(beta-D-glucopyranosyl-beta-(1->6)-D-glucopyranosyl)-1,2-diacyl-sn-glycerol). Beta-diglucosyl-DAG is the predominant glycolipid found in Bacillales and is also used as a membrane anchor for lipoteichoic acid (LTA).
Domains: Glyco_tran_28_C (PF04101), MGDG_synth (PF06925)

Associated metabolites:
Diacylglycerol; Lipoteichoic acid

Pathways:
diglucosyl-diacylglycerol biosynthesis; Glycerolipid metabolism (map00561)

Gene Ontology:
Biological process: glycolipid biosynthetic process; lipoteichoic acid biosynthetic process; enterobacterial common antigen biosynthetic process
Cellular component: plasma membrane
Molecular function: 1,2-diacylglycerol 3-glucosyltransferase activity

References:
PMID 16237012